L-valine biosynthesis in Ectopseudomonas mendocina (strain ymp) (Pseudomonas mendocina)

Class: Amino-acid biosynthesis

Sub-pathway: L-valine from pyruvate
Step 2 of 4: Ketol-acid reductoisomerase (NADP(+)), gene ilvC (Pmen_1009), UniProt A4XR11, EC 1.1.1.86
  (2R)-2,3-dihydroxy-3-methylbutanoate + NADP(+) = (2S)-2-acetolactate + NADPH + H(+) [RHEA:22068]
  (2R,3R)-2,3-dihydroxy-3-methylpentanoate + NADP(+) = (S)-2-ethyl-2-hydroxy-3-oxobutanoate + NADPH + H(+) [RHEA:13493]
  Cofactors: Mg(2+)
  Evidence for the pathway: by sequence model
Step 3 of 4: Dihydroxy-acid dehydratase, gene ilvD (Pmen_4205), UniProt A4Y036, EC 4.2.1.9
  (2R)-2,3-dihydroxy-3-methylbutanoate => 3-methyl-2-oxobutanoate + H2O [RHEA:24809]
  (2R,3R)-2,3-dihydroxy-3-methylpentanoate => (S)-3-methyl-2-oxopentanoate + H2O [RHEA:27694]
  Cofactors: [2Fe-2S] cluster, Mg(2+)
  Evidence for the pathway: by sequence model
